Organism: Pseudomonas putida (strain ATCC 700007 / DSM 6899 / JCM 31910 / BCRC 17059 / LMG 24140 / F1)

Sub-pathway: 2,5-dioxopentanoate from D-glucarate
Step 2 of 2: Probable 5-dehydro-4-deoxyglucarate dehydratase, gene Pput_3098, UniProt A5W516, EC 4.2.1.41
  5-dehydro-4-deoxy-D-glucarate + H(+) = 2,5-dioxopentanoate + CO2 + H2O [RHEA:24608]
  Evidence for the pathway: by sequence model

Pathway: D-glucarate degradation (carbohydrate acid metabolism) in Pseudomonas putida (strain ATCC 700007 / DSM 6899 / JCM 31910 / BCRC 17059 / LMG 24140 / F1).
